Organism: Mycobacterium tuberculosis (strain CDC 1551 / Oshkosh)

Sub-pathway: farnesyl diphosphate from geranyl diphosphate and isopentenyl diphosphate
Member: (2E,6E)-farnesyl diphosphate synthase, gene MT3506, UniProt P9WKH0, EC 2.5.1.10
  isopentenyl diphosphate + (2E)-geranyl diphosphate = (2E,6E)-farnesyl diphosphate + diphosphate [RHEA:19361]
  Cofactors: Mg(2+)
  Location: Cytoplasm
  Function: Catalyzes the condensation of isopentenyl pyrophosphate (IPP) with geranyl diphosphate (GPP) to yield (2E,6E)-farnesyl diphosphate (E,E-FPP). May be used for squalene and possibly sterol biosynthesis.
  Evidence for the pathway: by similarity

Pathway: farnesyl diphosphate biosynthesis (isoprenoid biosynthesis) in Mycobacterium tuberculosis (strain CDC 1551 / Oshkosh).
